Pathway figure: Recent advances on small molecules in osteogenic differentiation of stem cells and the underlying signaling pathways
Paper: Recent advances on small molecules in osteogenic differentiation of stem cells and the underlying signaling pathways. Armin Ahmadi, et al. Stem Cell Res Ther. 2022;13:518. PMC9652959, F2
Possible Homo sapiens genes, matched automatically to the figure's text: LRP5, LRP6, CTNNB1, GSK3B, APC, NLK, RHO, SMAD4, SMAD1, SMAD7, SMAD6

Caption: 1. The Wnt signaling pathway is initiated by the binding of the specific Wnt ligand to the seven-pass transmembrane Wnt receptors known as Frizzled (FZD). LRP5/6 co-receptors facilitate binding of ligand-receptor which are inhibited by DKK proteins. 1.a. in the canonical Wnt signaling pathway, following binding of the receptor and ligand, Dvl protein is activated which in turn inhibits GSK-3. This results in inhibition of β-catenin protein degradation and rising of nuclear β-catenin concentration which increases osteogenic gene expression. 1.b. the noncanonical Wnt signaling consists of a Ca2+ dependent and a Ca2+ independent pathway. Activation of both these pathways as well as the canonical Wnt pathway contributes to upregulation of Runx2 gene expression []. 2. BMPs are members of the transforming growth factor-beta (TGF-β) superfamily. BMP signaling is initiated as BMPs bind to the heterodimeric Type I/Type II BMP transmembrane receptors. This results in phosphorylation of the receptor Smads (Smad1/5/8) and their binding with Smad4. The Smad complex is then translocated to the nucleus, increasing osteogenic gene expression. Smurf1 is a negative regulator of BMP-Smad signaling which is responsible for degradation and ubiquitination of Smad1 and Smad 5. The Smad-independent BMP pathway also contributes to osteogenesis []. 3.a. Estrogen signaling is a signaling pathway known to induce osteogenesis by enhancing BMP signaling. This enhancement is mediated through upregulation of BMP type II receptor and Smad1/5/8 as well as inhibition of the inhibitory Smad6/7. 3.b. Moreover, estradiol has been found to exert an inhibitory effect on miRNA 30-b. This miRNA is an inhibitor of the Runx2 gene []. 3.c. Estrogen signaling is also known to induce osteogenesis through crosstalk with Wnt signaling pathway. The mechanism suggested for this effect is thought to be upregulation of two key elements in estrogen signaling. Wnt ligands upregulate the estrogen receptors as well as aromatase, the important enzyme in estrogen synthesis. 4. Four and a half LIM domains protein 2 (FHL-2), is a transcriptional coregulator crucial for osteogenic differentiation, which is increased by dexamethasone. Increasing FHL-2 levels contributes to nuclear translocation of β-catenin protein and enhancement of subsequent gene transcription []
